Pathway figure: TAS1R2/TAS1R3 heterodimer signaling pathway
Paper: Cardiovascular effects of sucrose in experimental animals and humans. Yuki Nakayama, et al. Hypertension. 2025 Nov;82(11). PMC12535405, F1
Candidate Homo sapiens genes, from OCR of the figure and alias matching: TAS1R2, TAS1R3, CALHM1, CALHM3, TRPM5
Candidate Mus musculus genes, from OCR of the figure and alias matching: oh, Tas1r2, Tas1r3, Gy, Calhm1, Calhm3, Trpm5

Caption: Sucrose binds to the TAS1R2/TAS1R3 heterodimer, triggering closure of the receptor’s Venus flytrap domains (VFDs) and opening of the intracellular region, which facilitates G protein activation and downstream signal transduction 6. Activation of the associated G protein initiates intracellular signaling cascades that contribute to the perception of sweetness and various physiological responses 12
